Effects of docosahexaenoic acid on muscle protein turnover and lipid mobilization during 48 h fasting
Docosahexaenoic acid‐supplementation prior to fasting prevents muscle atrophy in mice. Christiane Deval, et al. J Cachexia Sarcopenia Muscle. 2016 Dec;7(5):587-603. PMC4864105, Figure 9

Schematic model of the effects of docosahexaenoic acid on muscle protein turnover and lipid mobilization during 48 h fasting. Left panel: Akt‐ and adenosine monophosphate‐activated protein kinase‐dependent signalling pathways are down and up‐regulated by fasting, respectively, resulting in reduced protein synthesis and enhanced proteolysis. The endocannabinoid system can inactivate the Akt‐dependent signalling pathway (22, 23), and is also induced in fasting. Finally, fasting also induced lipid droplet markers (Rab18 and PLINs expression), providing cells with energy through lipid mobilization. Right panel: docosahexaenoic acid (i) preserved Akt activity and blocked the activation of the endocannabinoid system during fasting. Whether the effect of docosahexaenoic acid on Akt activity during fasting is direct or indirect via the endocannabinoid system remains to be elucidated. Furthermore, docosahexaenoic acid had (ii) no effect on markers of protein synthesis, but (iii) partially prevented adenosine monophosphate‐activated protein kinase and proteolysis activation, and iv) modulated the overexpression of lipid droplet markers. The latter changes may modify the subpopulations of lipid droplets and therefore influence lipid mobilization (34, 38–40). This scheme suggests that docosahexaenoic acid changed either the nature of intracellular lipids and/or improve lipid mobilization efficiency, resulting in subsequent muscle protein sparing. Arrows indicate positive inputs whereas lines ending with a cross bar indicate inhibitory inputs. The docosahexaenoic acid effect is indicated in green lines vs. standard conditions in blue lines. Crosses indicate that docosahexaenoic acid blocked the fasting effect. Finally, dashed green line indicates that docosahexaenoic acid modified the fasting effect. Thick or thin lines denote strong or slight effects, respectively. Effects represented by dotted lines remain to be demonstrated.
